EC 2.7.1.134: inositol-tetrakisphosphate 1-kinase (BRENDA)
Reaction: ATP + 1D-myo-inositol 3,4,5,6-tetrakisphosphate = ADP + 1D-myo-inositol 1,3,4,5,6-pentakisphosphate
Class: Transferases > Transferring phosphorus-containing groups > Phosphotransferases with an alcohol group as acceptor
Synonyms: 1-myo-inositol-trisphosphate 6-kinase, 1D-myo-inositol-tetrakisphosphate 1-kinase, 1D-myo-inositol-trisphosphate 5-kinase, ATP:1D-myo-inositol-1,3,4-trisphosphate 5-phosphoransferase, ATP:1D-myo-inositol-1,3,4-trisphosphate 6-phosphoransferase, HvIpk, inositol 1,3,4-trisphosphate 5/6 kinase, inositol 1,3,4-trisphosphate 5/6-kinase, inositol 1,4,5,6-tetrakisphosphate 3-kinase, inositol-trisphosphate 5-kinase, inositol-trisphosphate 6-kinase, Ipk kinase, ITPK1, ITPK2, ITPK3, kinase, inositol 1,4,5,6-tetrakisphosphate 3- (phosphorylating), More, OsIpk
KEGG pathways: Inositol phosphate metabolism
MetaCyc pathways: 1D-myo-inositol hexakisphosphate biosynthesis I (from Ins(1,4,5)P3); 1D-myo-inositol hexakisphosphate biosynthesis II (mammalian); 1D-myo-inositol hexakisphosphate biosynthesis III (Spirodela polyrrhiza); 1D-myo-inositol hexakisphosphate biosynthesis V (from Ins(1,3,4)P3); D-myo-inositol (1,4,5,6)-tetrakisphosphate biosynthesis; D-myo-inositol (3,4,5,6)-tetrakisphosphate biosynthesis

Protein:
- Mus musculus, Rattus norvegicus, Bos taurus, Glycine max, Commelina communis, Hordeum vulgare, Homo sapiens [Stephens 1988, Balla 1989, Wilson 1996, Tan 1997, Phillippy 1998, Brearley 2000, Josefsen 2007, Chamberlain 2007]
- C57Bl6 mice; Mus musculus, Mus musculus C57BL6 [Wilson 2009]
- L. var. indica, IR64; Oryza sativa [Josefsen 2007]
- Sprague-Dawley strain; Rattus norvegicus, Rattus norvegicus Sprague-Dawley [Craxton 1994]
- ITPK1 (Q13572); Homo sapiens [Wilson 1996, Yang 2000, Ho 2002]
- ITPK1 (Q9SBA5); Arabidopsis thaliana [Whitfield 2020, Kuo 2018]
- ITPK2 (O81893) (gene ITPK2); Arabidopsis thaliana [Tang 2013]
- ITPK3 (Q9SUG3) (108 accessions, gene itpk3-1); Arabidopsis thaliana, Arabidopsis thaliana Col-0 [Chen 2016]
- ITPK6 (Q0J0B2); Oryza sativa Japonica Group [Jiang 2019]

Natural substrates and products:
- Ipk kinase plays a significant role in the inositol phosphate interacting network in plants; Hordeum vulgare, Oryza sativa [Josefsen 2007]
- phosphate is transferred between inositol phosphates via ITPK1-bound nucleotide. Intersubstrate phosphate transfer explains how competing substrates are able to stimulate each others catalysis by ITPK1; Homo sapiens [Chamberlain 2007]
- ATP + 1D-myo-inositol 3,4,5,6-tetrakisphosphate -> ADP + 1D-myo-inositol 1,3,4,5,6-pentakisphosphate; Arabidopsis thaliana, Arabidopsis thaliana Col-0, Oryza sativa Japonica Group [Tang 2013, Chen 2016, Whitfield 2020, Kuo 2018, Jiang 2019]
- ATP + 1D-myo-inositol 3,4,5,6-tetrakisphosphate -> ADP + 1D-myo-inositol 1,3,4,5,6-pentakisphosphate (involved in synthesis of higher phosphorylated inositol phosphates); Rattus norvegicus, Rattus norvegicus Sprague-Dawley [Craxton 1994]

Substrates and products:
- no detectable 2-kinase activity; Hordeum vulgare, Oryza sativa [Josefsen 2007]
- substrate docking calculations, substrate specificity of Arabidopsis thaliana ITPK1, overview. Lack of Ins(1,4,5,6)P4/Ins(3,4,5,6) P4 product for Ins(1,4,6)P3 or Ins(3,4,6)P3 substrates. Consistent with the phosphorylation of the enantiomeric pair Ins(1,4,5,6)P4/Ins (3,4,5,6)P4, ITPK1 shows phosphorylation of Ins(1,4,6)P3 at the 3-position and Ins(3,4,6)P3 at the 1-position. ITPK1 has robust enantiospecific hydroxykinase activity against Ins(3,4,5,6)P4. With inositol tris/tetrakisphosphate kinase 1 (ITPK1, EC 2.7.1.134) and inositol pentakisphosphate 2-kinase (IPK1, EC 2.7.1.158) combined at a 1:20 ATP:ADP ratio, InsP6 is converted via Ins(1,3,4,5,6)P5 to Ins(3,4,5,6) P4 and/or Ins(1,4,5,6)P4 with concomitant generation of ATP; Arabidopsis thaliana [Whitfield 2020]
- the enzyme also performs the reactions of EC 2.7.1.159, phosphorylation of position 5 and/or 6 of 1D-myo-inositol 1,3,4-trisphosphate; Arabidopsis thaliana, Arabidopsis thaliana Col-0 [Tang 2013, Chen 2016]
- ATP + 1D-myo-inositol 1,4,6-trisphosphate -> ADP + 1D-myo-inositol 1,3,4,6-tetrakisphosphate; Arabidopsis thaliana [Whitfield 2020]
- ATP + 1D-myo-inositol 3,4,5,6-tetrakisphosphate -> ADP + 1D-myo-inositol 1,3,4,5,6-pentakisphosphate; Rattus norvegicus, Rattus norvegicus Sprague-Dawley, Bos taurus, Commelina communis, Hordeum vulgare, Oryza sativa, Homo sapiens [Craxton 1994, Balla 1989, Tan 1997, Brearley 2000, Josefsen 2007, Chamberlain 2007]
- ATP + 1D-myo-inositol 3,4,5,6-tetrakisphosphate -> ADP + 1D-myo-inositol 1,3,4,5,6-pentakisphosphate (enzyme ITPK1 has robust enantiospecific hydroxykinase activity against Ins(3,4,5,6)P4); Arabidopsis thaliana [Whitfield 2020]
- ATP + 1D-myo-inositol 3,4,5,6-tetrakisphosphate -> ADP + 1D-myo-inositol 1,3,4,5,6-pentakisphosphate (enzyme has both inositol-3,4,5,6-tetrakisphosphate 1-kinase and inositol-1,3,4-trisphosphate 5/6 kinase activity, 2 times higher activity than with inositol-1,3,4-trisphosphate, no activity with inositol-1,4-bisphosphate, inositol-1,4,5-trisphosphate, inositol-1,3,4,5-tetrakisphosphate, inositol-1,3,4,6-tetrakisphosphate or inositol-1,3,4,5,6-pentakisphosphate); Homo sapiens [Yang 2000]
- ATP + 1D-myo-inositol 3,4,5,6-tetrakisphosphate -> ADP + 1D-myo-inositol 1,3,4,5,6-pentakisphosphate (i.e. L-myo-inositol 1,4,5,6-tetrakisphosphate, phosphorylation site: L-3 or D-1 substitution position); Mus musculus, Rattus norvegicus [Stephens 1988]
- ATP + 1D-myo-inositol 3,4,5,6-tetrakisphosphate -> ADP + 1D-myo-inositol 1,3,4,5,6-pentakisphosphate (no activity with D-myo-inositol 1,3,4,5-tetrakisphosphate); Mus musculus, Rattus norvegicus [Stephens 1988]
- ATP + 1D-myo-inositol 3,4,5,6-tetrakisphosphate -> ADP + 1D-myo-inositol 1,3,4,5,6-pentakisphosphate (no activity with inositol-1,3,4,5-tetrakisphosphate); Glycine max [Phillippy 1998]
- ATP + 1D-myo-inositol 3,4,5,6-tetrakisphosphate <=> ADP + 1D-myo-inositol 1,3,4,5,6-pentakisphosphate (enzyme has 1-kinase and 1-phosphatase activity as well as phosphomutase activity); Homo sapiens [Ho 2002]
- ATP + 1D-myo-inositol 3,4,6-trisphosphate -> ADP + 1D-myo-inositol 1,3,4,6-tetrakisphosphate; Arabidopsis thaliana [Whitfield 2020]
- ATP + D-myo-inositol 1,3,4-triphosphate -> ?; Homo sapiens [Chamberlain 2007]
- ATP + myo-inositol-1,3,4,6-tetrakisphosphate <=> ADP + myo-inositol-1,3,4,5-tetrakisphosphate; Homo sapiens [Ho 2002]
- ATP + myo-inositol-1,3,4-trisphosphate -> ADP + myo-inositol-1,2,3,4-tetrakisphosphate (product: minor product); Glycine max [Phillippy 1998]
- ATP + myo-inositol-1,3,4-trisphosphate -> ADP + myo-inositol-1,3,4,5-tetrakisphosphate; Bos taurus, Homo sapiens [Wilson 1996]
- ATP + myo-inositol-1,3,4-trisphosphate -> ADP + myo-inositol-1,3,4,6-tetrakisphosphate; Bos taurus [Wilson 1996]
- ATP + myo-inositol-1,3,4-trisphosphate -> ADP + myo-inositol-1,3,4,6-tetrakisphosphate (enzyme has both inositol-1,3,4-trisphosphate 5-kinase and inositol-1,3,4-trisphosphate 6-kinase activity; product: 5:1 ratio of inositol-tetrakis-1,3,4,6-phosphate and inositol-1,2,4,5-tetrakisphosphate); Homo sapiens [Wilson 1996]
- ATP + myo-inositol-1,3,4-trisphosphate -> ADP + myo-inositol-1,3,4,6-tetrakisphosphate (product: minor product); Glycine max [Phillippy 1998]
- ATP + myo-inositol-1,3,4-trisphosphate <=> ADP + myo-inositol-1,3,4,5-tetrakisphosphate; Homo sapiens [Ho 2002]
- ATP + myo-inositol-1,3,4-trisphosphate => ADP + myo-inositol-1,3,4,5-tetrakisphosphate (product: major product); Glycine max [Phillippy 1998]
- ATP + myo-inositol-3,4,6-trisphosphate -> ADP + myo-inositol-1,3,4,6-tetrakisphosphate; Homo sapiens [Yang 2000]
- ATP + myo-inositol-3,4,6-trisphosphate <=> ADP + myo-inositol-1,3,4,6-tetrakisphosphate; Homo sapiens [Ho 2002]

Cofactors:
- ATP; Arabidopsis thaliana, Oryza sativa Japonica Group [Tang 2013, Chen 2016, Whitfield 2020, Kuo 2018, Jiang 2019]

Metals and ions:
- Ca2+ (activation at 0.0001 mM, 10-20% inhibition at 0.001 mM Ca2+); Rattus norvegicus [Tan 1997]
- Mg2+ (required); Arabidopsis thaliana, Oryza sativa Japonica Group [Tang 2013, Chen 2016, Whitfield 2020, Kuo 2018, Jiang 2019]

Activators (+):
- inositol-1,3,4-trisphosphate (activation of inositol-1,3,4,5,6-phosphate 1-phosphatase activity); Homo sapiens [Ho 2002]

Inhibitors (-):
- inositol 1,2,3,6-tetrakisphosphate (strong nonspecific inhibition); Glycine max [Phillippy 1998]
- inositol 1,2,5,6-tetrakisphosphate (strong nonspecific inhibition); Glycine max [Phillippy 1998]
- inositol 1,3,4-trisphosphate (50% inhibition at less than 0.001 mM); Rattus norvegicus [Craxton 1994]
- inositol 1,3,4-trisphosphate (competitive inhibition); Rattus norvegicus [Tan 1997]
- inositol-1,3,4,5,6-pentakisphosphate (competitive inhibition); Rattus norvegicus [Tan 1997]
- Inositol-1,3,4,5-tetrakisphosphate (0.1 mM, more than 80% inhibition); Glycine max [Phillippy 1998]
- Inositol-1,3,4,5-tetrakisphosphate (competitive inhibition); Rattus norvegicus [Tan 1997]
- Inositol-1,3,4,6-tetrakisphosphate (0.1 mM, more than 80% inhibition); Glycine max [Phillippy 1998]
- Inositol-1,3,4,6-tetrakisphosphate (competitive inhibition); Rattus norvegicus [Tan 1997]
- inositol-1,4,5-trisphosphate (0.1 mM, more than 80% inhibition); Glycine max [Phillippy 1998]
- inositol-1,4,5-trisphosphate (competitive inhibition); Rattus norvegicus [Tan 1997]
- inositol-hexakisphosphate (0.1 mM, almost complete inhibition); Glycine max [Phillippy 1998]

Ki:
- 0.0002 mM for inositol 1,3,4-trisphosphate (pH 7.2, 37°C); Rattus norvegicus [Tan 1997]
- 0.009 mM for Inositol 1,3,4,5-tetrakisphosphate (pH 7.2, 37°C); Rattus norvegicus [Tan 1997]
- 0.015 mM for Inositol 1,3,4,5,6-pentakisphosphate (pH 7.2, 37°C); Rattus norvegicus [Tan 1997]
- 0.015 mM for Inositol 1,3,4,6-tetrakisphosphate (pH 7.2, 37°C); Rattus norvegicus [Tan 1997]
- 0.048 mM for Inositol 1,4,5-trisphosphate (pH 7.2, 37°C); Rattus norvegicus [Tan 1997]

KM:
- 0.0001 mM for myo-inositol-3,4,5,6-tetrakisphosphate (pH 7.2, 37°C, recombinant enzyme); Homo sapiens [Yang 2000]
- 0.0002 mM for myo-inositol-3,4,6-trisphosphate (pH 7.2, 37°C, recombinant enzyme); Homo sapiens [Yang 2000]
- 0.0003 mM for myo-inositol-1,3,4-trisphosphate (pH 7.2, 37°C, recombinant enzyme); Homo sapiens [Yang 2000]
- 0.00036 mM for myo-inositol-3,4,5,6-tetrakisphosphate (pH 7.2, 37°C); Rattus norvegicus [Tan 1997]
- 0.01 mM for ATP (pH 7.2, 37°C); Rattus norvegicus [Tan 1997]
- 0.17 mM for ATP (pH 7.0, 30°C); Glycine max [Phillippy 1998]
- 0.2 mM for myo-inositol-1,3,4-trisphosphate (pH 7.0, 30°C); Glycine max [Phillippy 1998]
- 1.2 mM for ATP (pH 7.5, 25°C, recombinant enzyme); Arabidopsis thaliana [Whitfield 2020]

Specific activity:
- specific activities of various rat tissues; Rattus norvegicus [Stephens 1988]

Function:
- substrate/product analysis using anion exchange chromatography on an acid- and hydroxide-stable quaternary amine functionalized latex, substrate docking calculations, resolvement and measurement of diphosphoinositol phosphates beside lower inositol phosphates without the use of radiolabel, method, overview. Modeling of the binding of the enantiomers Ins(1,4,5,6)P4 and Ins(3,4,5,6)P4 to ITPK1. Significant interaction of the 4-phosphate of Ins(1,4,5,6)P4 and of the 6-phosphate of the Ins(3,4,5,6)P4 in site F. The respective 1- and 3-phosphates of Ins(1,4,5,6)P4 and Ins(3,4,5,6)P4 make contacts in site C. These subsites are likely determinants of the reactivity of ITPK1; Arabidopsis thaliana [Whitfield 2020]
- evolution (Arabidopsis thaliana ITPK1, belongs to a class of enzyme that has been shown to possess 1-, 5- and 6-hydroxykinase and (InsP6) 5-phosphokinase activities); Arabidopsis thaliana [Whitfield 2020]
- evolution (OsITPK6 belongs to subgroup III, with 12 exons and 11 introns, of the OsITPK gene family. ITPK6 is a unique gene in the ITPK gene family); Oryza sativa Japonica Group [Jiang 2019]
- malfunction (although both ipk1-1 and itpk1 mutants exhibit decreased levels of InsP6 (phytate) and diphosphoinositol pentakisphosphate (PP-InsP5, InsP7), disruption of another ITPK family enzyme, ITPK4, which correspondingly causes depletion of InsP6 and InsP7, does not display similar phosphate-related phenotypes, which precludes these InsP species from being effectors. Notably, the level of D/L-Ins(3,4,5,6)P4 is concurrently elevated in both ipk1-1 and itpk1 mutants, which demonstrates a specific correlation with the misregulated phosphate phenotypes. The level of D/L-Ins(3,4,5,6)P4 is not responsive to phosphate starvation that instead manifests a shoot-specific increase in the InsP7 level. ITPK1 overexpression significantly decreases phosphate uptake activity, in contrast to the elevated uptake activity shown by itpk1 mutants. In addition, several PSR genes are downregulated in ITPK1-overexpressing lines compared with the wild-type (e.g. PHT1:2, SPX1, AT4, IPS1 and PAP17)); Arabidopsis thaliana [Kuo 2018]
- malfunction (generation of a mouse strain harboring a beta-galactosidase gene trap cassette in the second intron of the Itpk1 gene leads to animals, homozygous for this gene trap, which are viable, fertile, they produce less ITPK1 protein than wild-type and heterozygous animals, embryos resulting from homozygous matings uncovered neural tube defects in some animals and axial skeletal defects or growth retardation in others); Mus musculus [Wilson 2009]
- malfunction (loss of this gene in itpk3-1 does neither affect phytate seed levels, nor seed Zn, Fe, and Mn but the micronutrient bioavailability is strongly reduced by seed phytate that forms complexes with seed cations. Low seed zinc is primarily caused by plant growth in Zn-deficient soil); Arabidopsis thaliana [Chen 2016]
- malfunction (mutation of OsITPK6 not only significantly reduces the accumulation of IP6 in rice grains but also impairs plant growth and tolerance to abiotic stress. Nucleotide substitutions of gene OsITPK6 can significantly lower the phytic acid content in rice grains. Impact of ositpk6 mutations on plant growth and seed germination, panicle phenotype of mutant OsITPK6 and wild-type plants, overview. There is no significant difference in the number of leaves and roots with or without stress treatment between ositpk6_1 and wild-type); Oryza sativa Japonica Group [Jiang 2019]
- malfunction (the epidermis structure of seed coat is irregularly formed in seeds of itpk2-1 mutant, resulting in the increased permeability of seed coat to tetrazolium salts. The cell wall shows a dramatic decrease in composition of suberin and cutin, which relate to the permeability of seed coat and the formation of which is accompanied with seed coat development. ITPK2 deficiency results in the distorted seed coat and crumpled columellas. Seed coat of itpk2-1 mutant presents high permeability to 2,3,5-triphenyltetrazolium and has less mucilage); Arabidopsis thaliana [Tang 2013]
- metabolism (inositol tris/tetrakisphosphate kinase 1 (ITPK1, EC 2.7.1.134) and inositol pentakisphosphate 2-kinase (IPK1, EC 2.7.1.158) comprise a reversible metabolic cassette converting Ins(3,4,5,6)P4 into 5-InsP7 and back in a nucleotide-dependent manner. Ability of Arabidopsis inositol tris/tetrakisphosphate kinase 1 to discriminate between symmetric and enantiomeric substrates in the production of diverse symmetric and asymmetric myo-inositol phosphate and diphospho-myo-inositol phosphate (inositol pyrophosphate) products); Arabidopsis thaliana [Whitfield 2020]
- metabolism (measurement of Fe, Zn, and Mn concentrations in seeds of Arabidopsis thaliana accessions grown in Zn-deficient and Zn-amended conditions, overview. Inositol 1,3,4-trisphosphate 5/6-kinase 3 gene (ITPK3), located close to a significant nucleotide polymorphism associated with relative Zn seed concentrations, is dispensable for seed micronutrients accumulation in ecotype Col-0); Arabidopsis thaliana [Chen 2016]
- metabolism (the kinase activity of inositol pentakisphosphate 2-kinase (IPK1) is required for phytate (inositol hexakisphosphate, InsP6) synthesis, and is indispensable for maintaining phosphate homeostasis under phosphate-replete conditions. Inositol 1,3,4-trisphosphate 5/6-kinase 1 (ITPK1) plays an equivalent role. Genetic dissection of the roles for InsP and PP-InsP biosynthesis enzymes in regulation of phosphate homeostasis, overview); Arabidopsis thaliana [Kuo 2018]
- physiological function (enzyme ITPK2 plays an essential role in seed coat development and lipid polyester barrier formation); Arabidopsis thaliana [Tang 2013]
- physiological function (key regulatory enzyme at the branch point for the synthesis of inositol hexakisphosphate, an intracellular signaling molecule implicated in the regulation of ion channels, endocytosis, exocytosis, transcription, DNA repair, and RNA export from the nucleus); Mus musculus [Wilson 2009]
- physiological function (the enzyme is required for phytate (inositol hexakisphosphate, InsP6) synthesis and involved in maintaining phosphate homeostasis under phosphate-replete conditions); Arabidopsis thaliana [Kuo 2018]

Expression:
- there is no significant difference in the number of leaves and roots with or without stress treatment between ositpk6_1 and wild-type; Oryza sativa Japonica Group [Jiang 2019]

Localisation:
- cell wall; Arabidopsis thaliana [Tang 2013]
- soluble; Mus musculus, Rattus norvegicus [Stephens 1988, Tan 1997]
- soluble (more than 90% of liver enzyme); Rattus norvegicus [Craxton 1994]

Source tissue:
- expression pattern of isozyme ITPK2, no or very poor expression in stem; Arabidopsis thaliana [Tang 2013]
- brain; Rattus norvegicus, Homo sapiens [Stephens 1988, Wilson 1996]
- brain (0.13% of soluble protein); Bos taurus [Wilson 1996]
- brown adipose tissue; Mus musculus [Wilson 2009]
- cell suspension culture; Bos taurus [Balla 1989]
- cervical ganglion; Mus musculus [Wilson 2009]
- flower (very low expression level); Arabidopsis thaliana [Tang 2013]
- glomerulus (permeabilized); Bos taurus [Balla 1989]
- heart; Rattus norvegicus [Stephens 1988]
- heart (3.6 kilobases transcript detected by Northern blot); Homo sapiens [Wilson 1996]
- kidney (3.6 kilobases transcript detected by Northern blot); Homo sapiens [Wilson 1996]
- leaf (very low expression level); Arabidopsis thaliana [Tang 2013]
- liver; Rattus norvegicus [Craxton 1994, Stephens 1988, Tan 1997]
- liver (20fold lower amounts than in brain); Bos taurus [Wilson 1996]
- liver (3.6 kilobases transcript detected by Northern blot); Homo sapiens [Wilson 1996]
- lung (3.6 kilobases transcript detected by Northern blot); Homo sapiens [Wilson 1996]
- macrophage (bone marrow); Mus musculus [Stephens 1988]
- mesophyll; Commelina communis [Brearley 2000]
- pancreas (3.6 kilobases transcript detected by Northern blot); Homo sapiens [Wilson 1996]
- parotid gland; Rattus norvegicus [Stephens 1988]
- placenta (3.6 kilobases transcript detected by Northern blot); Homo sapiens [Wilson 1996]
- root; Arabidopsis thaliana [Tang 2013]
- seed; Arabidopsis thaliana [Tang 2013, Kuo 2018]
- seedling (very low expression level); Arabidopsis thaliana [Tang 2013]
- silique (very low expression level); Arabidopsis thaliana [Tang 2013]
- skeletal muscle; Mus musculus [Wilson 2009]
- skeletal muscle (200fold lower amounts than in brain); Bos taurus [Wilson 1996]
- skeletal muscle (3.6 kilobases transcript detected by Northern blot); Homo sapiens [Wilson 1996]

Variants:
- OsITPK6 mutants are generated by CRISPR/Cas9-mediated mutagenesis, generation of 23 hygromycin phosphotransferase (HPT)-positive T0 plants transformed with the CRISPR/Cas9 vector pH-itpk6. Genotyping of gene ITPK6, the ositpk6_1 (a 6-nt in-frame deletion) mutation results in the loss of two amino acids at positions 91 to 92. In contrast, all the other three mutations, i.e. ositpk6_2 (a 1-nt insertion), ositpk6_3 (a 5-nt deletion), and ositpk6_4 (a 2-nt deletion), generate a premature stop codon almost right after the mutation site and, hence, significantly shorten the encoded proteins. Consequently, the ositpk6_2, _3 and _4 mutant alleles are predicted to produce proteins of only 105, 103, and 104 amino acids, respectively. The two amino acids missing in the ositpk6_1 mutant are located in a highly conserved segment, suggesting the mutation of ositpk6_1 might have a potential functional consequence. Plant growth of mutants ositpk6_2, _3, and _4 is significantly impaired. Their panicles are significantly shorter (30.1%, 28.8%, and 29.1%, respectively) compared to wild-type parental cultivar Xidao 1, phenotypes, overview. Numbers and lengths of root from mutant plants are reduced under salt stress compared to wild-type; Oryza sativa Japonica Group [Jiang 2019]
- construction of the homogenous At4g08170 mutant (SALK_120653C,NASCcode N653925) carrying a T-DNA insertion in the intron in wild-type line Col-0; Arabidopsis thaliana [Chen 2016]
- functional analysis of itpk2-1 mutant (SAIL_25_H09), phenotype, overview; Arabidopsis thaliana [Tang 2013]
- generation of itpk1-1 mutants, phenotype, overview. Genetic interaction analysis of bifunctional ITPK1 (EC 2.7.1.159/EC 2.7.1.134) and IPK1 (EC 2.7.1.158) with a genetic cross between ipk1-1 and itpk1 mutants. The ipk1-1 itpk1 double mutants exhibit more severe growth defects than single mutants and those that proceed to the reproductive stage bore aborted seeds. Common elevation of D/L-Ins(3,4,5,6)P4 in itpk1 and ipk1-1 mutants; Arabidopsis thaliana [Kuo 2018]
- H162D (loss-of-function for Ins(1,3,4)P3 in the H162D mutant is matched by a 200fold reduction in its Ins(1,3,4)P3 kinase activity. The H162D mutant dephosphorylats Ins(1,3,4,5,6)P5 almost twice as fast as the wild-type enzyme. The H162D mutant also displays very limited ability to transfer phosphate from Ins(1,3,4,5,6)P5 to Ins(1,3,4)P3 in the presence of physiological concentrations of nucleotide); Homo sapiens [Chamberlain 2007]
- P522L (ositpk6 mutant, the line with the P522L amino acid substitution has agronomic performance (seed weight, germination, and seedling growth) similar to that of its wild-type parent); Oryza sativa Japonica Group [Jiang 2019]
- S356N (same catalytic activity as wild-type); Homo sapiens [Yang 2000]

Subunits:
- x * 46000, deduced from nucleotide sequence; Homo sapiens [Wilson 1996]
- x * 47000, deduced from nucleotide sequence; Homo sapiens [Yang 2000]

Molecular weight:
- 29000 Da (brain enzyme, gel filtration); Rattus norvegicus [Stephens 1988]
- 46000 Da (liver enzyme, gel filtration); Rattus norvegicus [Tan 1997]
- 46000 Da (x * 46000, deduced from nucleotide sequence); Homo sapiens [Wilson 1996]
- 47000 Da (x * 47000, deduced from nucleotide sequence); Homo sapiens [Yang 2000]

pH optimum:
- 7 (assay at); Mus musculus, Rattus norvegicus [Stephens 1988]
- 7.2 (assay at); Rattus norvegicus [Craxton 1994]
- 7.5 (assay at); Arabidopsis thaliana [Whitfield 2020]

Temperature optimum:
- 25 °C (assay at); Arabidopsis thaliana [Whitfield 2020]
- 37 °C (assay at); Mus musculus, Rattus norvegicus [Stephens 1988]

pI:
- 6.1 (deduced from amino acid sequence); Homo sapiens [Wilson 1996]

Stability:
- 10 mM sodium diphosphate stabilizes ammonium sulfate precipitated enzyme, no loss of activity after 2 days at 4°C; Rattus norvegicus [Tan 1997]

Storage:
- -70°C, 1 mg/ml bovine serum albumin, 20% glycerol, 6 months, no loss of activity; Rattus norvegicus [Tan 1997]

Crystal structure:
- sitting drop vapor diffusion method; Homo sapiens [Chamberlain 2007]

Cloning:
- a recombinant fusion protein between GST and residues 124-311 of human ITPK1 is prepared in Escherichia coli to produce antibodies for Western blotting; Mus musculus [Wilson 2009]
- expressed in Escherichia coli; Hordeum vulgare, Oryza sativa [Josefsen 2007]
- expression in colonic epithelial T84 cells; Homo sapiens [Ho 2002]
- expression in Escherichia coli; Homo sapiens [Yang 2000]
- expresssion in Escherichia coli; Homo sapiens [Wilson 1996]
- gene ITPK1, sequence comparisons, recombinant expression of C-terminally His-tagged enzyme in Escherichia coli strain Rosetta 2(DE3)pLysS; Arabidopsis thaliana [Whitfield 2020]
- gene ITPK2, expression analysis of wild-type and mutant enzymes by quantitative real-time PCR analysis; Arabidopsis thaliana [Tang 2013]
- gene itpk3-1, genotyping, 108 different accessions, the Arabidopsis accessions differ in their response to Zn deficiency, quantitative real-time PCR enzyme expression anaysis, overview; Arabidopsis thaliana [Chen 2016]
- gene ositpk6, sequence comparisons, expression analysis; Oryza sativa Japonica Group [Jiang 2019]

Purification:
- ammonium sulfate, brain enzyme; Rattus norvegicus [Stephens 1988]
- by chromatography on a glutathione agarose column; Mus musculus [Wilson 2009]
- heparin-agarose, affinity elution with inositol hexakisphosphate, Mono Q; Bos taurus [Wilson 1996]
- heparin-agarose, phenyl-Sepharose, Mono Q Matrex Blue A; Rattus norvegicus [Tan 1997]
- polyethyleneimine, DEAE Toyopearl 650M; Glycine max [Phillippy 1998]
- recombinant C-terminally His-tagged enzyme from Escherichia coli strain Rosetta 2(DE3)pLysS by nickel affinity chromatography and gel filtration; Arabidopsis thaliana [Whitfield 2020]

Application:
- agriculture (OsITPK6 can be a desirable target of mutagenesis for breeding yield-competitive lpa rice); Oryza sativa Japonica Group [Jiang 2019]

Names used:
- cf. EC 2.7.1.159; Arabidopsis thaliana [Chen 2016]
- see also EC 2.7.1.159; Arabidopsis thaliana, Oryza sativa Japonica Group [Kuo 2018, Jiang 2019]
- At5g42810; Arabidopsis thaliana [Whitfield 2020]
- HvIpk; Hordeum vulgare [Josefsen 2007]
- inositol 1,3,4-trisphosphate 5/6 kinase; Bos taurus, Homo sapiens [Wilson 1996]
- inositol 1,3,4-trisphosphate 5/6-kinase; Mus musculus, Oryza sativa Japonica Group [Wilson 2009, Jiang 2019]
- inositol 1,3,4-trisphosphate 5/6-kinase 1; Arabidopsis thaliana [Kuo 2018]
- inositol 1,3,4-trisphosphate 5/6-kinase6; Oryza sativa Japonica Group [Jiang 2019]
- inositol tris/tetrakisphosphate kinase 1; Arabidopsis thaliana [Whitfield 2020]
- Ipk kinase; Hordeum vulgare, Oryza sativa [Josefsen 2007]
- ITPK; Oryza sativa Japonica Group [Jiang 2019]
- ITPK1; Homo sapiens, Mus musculus, Arabidopsis thaliana [Chamberlain 2007, Wilson 2009, Whitfield 2020, Kuo 2018]
- ITPK2; Arabidopsis thaliana [Tang 2013]
- ITPK3; Arabidopsis thaliana [Chen 2016]
- Os09g0518700 (locus name); Oryza sativa Japonica Group [Jiang 2019]
- OsIpk; Oryza sativa [Josefsen 2007]
- OsITPK6; Oryza sativa Japonica Group [Jiang 2019]

References:
[Craxton 1994] Craxton, A.; Erneux, C.; Shears, S.B. Inositol 1,4,5,6-tetrakisphosphate is phosphorylated in rat liver by a 3-kinase that is distinct from inositol 1,4,5-trisphosphate 3-kinase (1994), J. Biol. Chem., 269, 4337-4342.
[Stephens 1988] Stephens, L.R.; Hawkins, P.T.; Morris, A.J.; Downes, C.P. L-myo-inositol 1,4,5,6-tetrakisphosphate (3-hydroxy)kinase (1988), J. Biol. Chem., 249, 283-292.
[Balla 1989] Balla, T.; Hunyadi, L.; Baukal, A.J.; Catt, K.J. Structures and metabolism of inositol tetrakisphosphates and inositol pentakisphosphate in bovine adrenal glomerulosa cells (1989), J. Biol. Chem., 264, 9386-9390.
[Wilson 1996] Wilson, M.P.; Majerus, P.W. Isolation of inositol 1,3,4-trisphosphate 5/6-kinase, cDNA cloning, and expression of the recombinant enzyme (1996), J. Biol. Chem., 271, 11904-11910.
[Tan 1997] Tan, Z.; Bruzik, K.S.; Shears, S.B. Properties of the inositol 3,4,5,6-tetrakisphosphate 1-kinase purified from rat liver. Regulation of enzyme activity by inositol 1,3,4-trisphosphate (1997), J. Biol. Chem., 272, 2285-2290.
[Phillippy 1998] Phillippy, B.Q. Identification of inositol 1,3,4-trisphosphate 5-kinase and inositol 1,3,4,5-tetrakisphosphate 6-kinase in immature soybean seeds (1998), Plant Physiol., 116, 291-297.
[Brearley 2000] Brearley, C.A.; Hanke, D.E. Metabolic relations of inositol 3,4,5,6-tetrakisphosphate revealed by cell permeabilization. Identification of inositol 3,4,5, 6-tetrakisphosphate 1-kinase and inositol 3,4,5,6-tetrakisphosphate phosphatase activities in mesophyll cells (2000), Plant Physiol., 122, 1209-1216.
[Yang 2000] Yang, X.; Shears, B.S. Multitasking in signal transduction by a promiscuous human ins(3,4,5,6)P4 1-kinase/ins(1,3,4)P3 5/6-kinase (2000), Biochem. J., 351, 551-555.
[Ho 2002] Ho, M.W.Y.; Yang, X.; Carew, M.A.; Zhang, T.; Hua, L.; Kwon, Y-U.; Chung, S-K.; Adelt, S.; Vogel, G.; Riley, a.M.; Potter, B.V.L.; Shears, S.B. Regulation of ins(3,4,5,6)P4 signaling by a reversible kinase/phosphatase (2002), Curr. Biol., 12, 477-482.
[Josefsen 2007] Josefsen, L.; Bohn, L.; Sorensen, M.B.; Rasmussen, S.K. Characterization of a multifunctional inositol phosphate kinase from rice and barley belonging to the ATP-grasp superfamily (2007), Gene, 397, 114-125.
[Chamberlain 2007] Chamberlain, P.P.; Qian, X.; Stiles, A.R.; Cho, J.; Jones, D.H.; Lesley, S.A.; Grabau, E.A.; Shears, S.B.; Spraggon, G. Integration of inositol phosphate signaling pathways via human ITPK1 (2007), J. Biol. Chem., 282, 28117-28125.
[Wilson 2009] Wilson, M.P.; Hugge, C.; Bielinska, M.; Nicholas, P.; Majerus, P.W.; Wilson, D.B. Neural tube defects in mice with reduced levels of inositol 1,3,4-trisphosphate 5/6-kinase (2009), Proc. Natl. Acad. Sci. USA, 106, 9831-9835.
[Tang 2013] Tang, Y.; Tan, S.; Xue, H. Arabidopsis inositol 1,3,4-trisphosphate 5/6 kinase 2 is required for seed coat development (2013), Acta Biochim. Biophys. Sin. (Shanghai), 45, 549-560.
[Chen 2016] Chen, X.; Yuan, L.; Ludewig, U. Natural genetic variation of seed micronutrients of Arabidopsis thaliana grown in zinc-deficient and zinc-amended soil (2016), Front. Plant Sci., 7, 1070.
[Whitfield 2020] Whitfield, H.; White, G.; Sprigg, C.; Riley, A.M.; Potter, B.V.L.; Hemmings, A.M.; Brearley, C.A. An ATP-responsive metabolic cassette comprised of inositol tris/tetrakisphosphate kinase 1 (ITPK1) and inositol pentakisphosphate 2-kinase (IPK1) buffers diphosphosphoinositol phosphate levels (2020), Biochem. J., 477, 2621-2638 .
[Kuo 2018] Kuo, H.; Hsu, Y.; Lin, W.; Chen, K.; Munnik, T.; Brearley, C.; Chiou, T. Arabidopsis inositol phosphate kinases IPK1 and ITPK1 constitute a metabolic pathway in maintaining phosphate homeostasis (2018), Plant J., 95, 613-630 .
[Jiang 2019] Jiang, M.; Liu, Y.; Liu, Y.; Tan, Y.; Huang, J.; Shu, Q. Mutation of inositol 1,3,4-trisphosphate 5/6-kinase6 impairs plant growth and phytic acid synthesis in rice (2019), Plants (Basel), 8, 114 .